Organism: Homo sapiens
Source: CollecTRI2
Regulator class: candidate transcription cofactor
Content: signed links from curated resources and from text mining of abstracts (ExTRI2); counts in brackets are statements of an increase or a decrease

Repressed targets (1):
- ISG15 (ISG15 ubiquitin like modifier): ExTRI2; PMID 26833585

Targets with no sign in the literature, given a positive sign by the database's default rules (1):
- TP53 (tumor protein p53): ExTRI2; PMID 26661102

Regulator: PSMA6 (proteasome 20S subunit alpha 6)
